Ortholog: protein dpy-30
KEGG ortholog K14965
Symbol: DPY30

[Functional classification]
KEGG Orthology (KO) > Brite Hierarchies > Protein families: genetic information processing > Chromosome and associated proteins
Chromosome and associated proteins > Eukaryotic type > Histone modification proteins > HMT complexes > COMPASS/SET1 complex
Chromosome and associated proteins > Eukaryotic type > Histone modification proteins > HMT complexes > MLL-HCF complex
Chromosome and associated proteins > Eukaryotic type > Histone modification proteins > HMT complexes > MLL3/MLL4 complex

[Genes in model organisms]
Homo sapiens (human): DPY30
Mus musculus (house mouse): Dpy30
Drosophila melanogaster (fruit fly): Dpy-30L2, 3L:16331040..>16331767 CG33060, Dpy-30L1
Caenorhabditis elegans (nematode): dpy-30
Rattus norvegicus (rat): Dpy30
Danio rerio (zebrafish): dpy30

[References]
Patel A et al. On the mechanism of multiple lysine methylation by the human mixed lineage leukemia protein-1 (MLL1) core complex. J Biol Chem 284:24242-56 (2009) doi:10.1074/jbc.M109.014498
